Reaction: diphosphate (MNXM11) + AMP (MNXM728294) + Iso-C17:0 ACP (MNXM8754) = ATP (MNXM3) + fa11 (MNXM734130) + ACP (MNXM740696)
Not balanced or not checked.
Compounds:
- diphosphate (MNXM11; chebi:33019), HO7P2, charge -3, SMILES [H]OP(=O)([O-])OP(=O)([O-])[O-]
- AMP (MNXM728294; chebi:456215), C10H12N5O7P, charge -2, SMILES NC1=NC=NC2=C1N=CN2[C@@H]1O[C@H](COP(=O)([O-])[O-])[C@@H](O)[C@H]1O
- Iso-C17:0 ACP (MNXM8754; seedM:cpd17007)
- ATP (MNXM3; chebi:30616), C10H12N5O13P3, charge -4, SMILES NC1=NC=NC2=C1N=CN2[C@@H]1O[C@H](COP(=O)([O-])OP(=O)([O-])OP(=O)([O-])[O-])[C@@H](O)[C@H]1O
- fa11 (MNXM734130; seedM:cpd11431)
- ACP (MNXM740696; seedM:cpd11493)

The same reaction in each source database:
- ModelSEED: ATP + fa11 + ACP = PPi + AMP + Iso-C17:0 ACP

Names: acyl-[acyl-carrier-protein] synthetase (n-C17:0); AACPS13; long-chain-fatty-acid--[acyl-carrier-protein] ligase
EC numbers: 6.2.1.20 (long-chain-fatty-acid--[acyl-carrier-protein] ligase)
Source identifiers: ModelSEED rxn13653
MetaNetX MNXR137610
